# MBTPS1
Type: protein
Organism: Homo sapiens
Identifier: Q14703
Protein name: Membrane-bound transcription factor site-1 protease

Targets:
MBTPS1 up-regulates CREB3L1 by cleavage. PMID 16417584
MBTPS1 up-regulates CREB3L2 by cleavage. PMID 17178827
MBTPS1 up-regulates the activity of SREBF1 by cleavage. PMID 10644685
MBTPS1 up-regulates the activity of SREBF2 by cleavage. PMID 10644685